# Carteolol
KEGG drug group DG00308

[Class]
* Cardiovascular agent
* DG01466  Adrenergic receptor antagonist
* DG01464  beta-Adrenergic receptor antagonist (Beta blocker)
* DG01653  Antiarrhythmics
* DG01806  Class II antiarrhythmic agent
* DG03231  Antihypertensive
* Ophthalmic agent
* DG03201  Intraocular pressure lowering agent
* Metabolizing enzyme substrate
* DG01644  CYP2D6 substrate

[Members]
* D07624  Carteolol (INN)
* D00599  Carteolol hydrochloride (JP18/USP)  <JP/US>

[Comment]
* ATC code: C07AA15 S01ED05
